Organism: Methanothrix thermoacetophila (strain DSM 6194 / JCM 14653 / NBRC 101360 / PT) (Methanosaeta thermophila)

Member: GTP cyclohydrolase MptA, gene mptA (Mthe_0355), UniProt A0B624, EC 3.5.4.39
  GTP + H2O = 7,8-dihydroneopterin 2',3'-cyclic phosphate + formate + diphosphate + H(+) [RHEA:25860]
  Cofactors: Fe(2+)
  Evidence for the pathway: by sequence model

Pathway: 5,6,7,8-tetrahydromethanopterin biosynthesis (cofactor biosynthesis) in Methanothrix thermoacetophila (strain DSM 6194 / JCM 14653 / NBRC 101360 / PT) (Methanosaeta thermophila).
